Swimming behavior enabled by hcn2b Drer
GO-CAM causal activity model. Organism: Danio rerio.
Gene products: hcn2b

Activities:
1. activity of hcn2b [PMID 34768904]
   is causally upstream of or within swimming behavior [PMID 34768904]